Organism: Buchnera aphidicola subsp. Schizaphis graminum (strain Sg)

Sub-pathway: L-valine from pyruvate
Step 1 of 4: Acetolactate synthase small subunit, gene ilvH (BUsg_219), UniProt O85294, EC 2.2.1.6
  2 pyruvate + H(+) = (2S)-2-acetolactate + CO2 [RHEA:25249]
Step 1 of 4: Acetolactate synthase large subunit, gene ilvI (BUsg_220), UniProt O85293, EC 2.2.1.6
  2 pyruvate + H(+) = (2S)-2-acetolactate + CO2 [RHEA:25249]
  Cofactors: Mg(2+), thiamine diphosphate
Step 2 of 4: Ketol-acid reductoisomerase (NADP(+)), gene ilvC (BUsg_575), UniProt O51888, EC 1.1.1.86
  (2R)-2,3-dihydroxy-3-methylbutanoate + NADP(+) = (2S)-2-acetolactate + NADPH + H(+) [RHEA:22068]
  (2R,3R)-2,3-dihydroxy-3-methylpentanoate + NADP(+) = (S)-2-ethyl-2-hydroxy-3-oxobutanoate + NADPH + H(+) [RHEA:13493]
  Cofactors: Mg(2+)
  Function: Involved in the biosynthesis of branched-chain amino acids (BCAA). Catalyzes an alkyl-migration followed by a ketol-acid reduction of (S)-2-acetolactate (S2AL) to yield (R)-2,3-dihydroxy-isovalerate. In the isomerase reaction, S2AL is rearranged via a Mg-dependent methyl migration to produce 3-hydroxy-3-methyl-2-ketobutyrate (HMKB). In the reductase reaction, this 2-ketoacid undergoes a metal-dependent reduction by NADPH to yield (R)-2,3-dihydroxy-isovalerate.
  Evidence for the pathway: by sequence model
Step 3 of 4: Dihydroxy-acid dehydratase, gene ilvD (BUsg_576), UniProt O51887, EC 4.2.1.9
  (2R)-2,3-dihydroxy-3-methylbutanoate => 3-methyl-2-oxobutanoate + H2O [RHEA:24809]
  (2R,3R)-2,3-dihydroxy-3-methylpentanoate => (S)-3-methyl-2-oxopentanoate + H2O [RHEA:27694]
  Cofactors: [2Fe-2S] cluster, Mg(2+)
  Evidence for the pathway: by sequence model

Pathway: L-valine biosynthesis (amino-acid biosynthesis) in Buchnera aphidicola subsp. Schizaphis graminum (strain Sg).
